Organism: Mus musculus
Source: miRTarBase
Content: experimentally tested microRNA to target interactions; genes are those of the organism named

Weak evidence from HITS-CLIP聽, PMID 24038734 (1):
Myo1f

microRNA: hsa-miR-597-5p
